nicotinamide-beta-riboside
organism not stated, Comparative Toxicogenomics Database, MeSH C018613

Nicotinamide-beta-riboside results in increased activity of protein:
- SIRT1 (PMID 17652729)
